Pathway figure: Top three networks of significantly associated molecules in TGFB1+LPS+IFNGamma-treated astrocytes
Paper: Inflammatory Mediators Alter the Astrocyte Transcriptome and Calcium Signaling Elicited by Multiple G-Protein-Coupled Receptors. Mary E. Hamby, et al. J Neurosci. 2012 Oct 17;32(42):14489-14510. PMC3518872, F3
Text mining of the figure suggests these Homo sapiens genes: CH25H, POLR3E, MSH6, COTL1, TNFRSF10A, DAP3, PHGDH, SH3BGRL2, MTUS1, SCN3B, LGALS4, APOBEC3B, OSGIN1, AEN, GLRX, TP63, RAD23A, COL16A1, FIGNL1, ETHE1, DDIT4, MORC3, ZNF318, C2, GM2A, CHST2, RABEP2, TP53, ZNF346, ZNF365, WLS, TP53RK, PLAGL2, TPRKB, RRM2B, RCN3, NINJ1, SNRK, TMEM43, RCAN2, LITAF, SLC2A6, NPM3, NFATC2IP, CRCP, MPV17L, MPDZ, KIF3C, MIS18A, GTSE1, KRT23, GSS, MLF2, RNF34, SEPHS1, KLF9, ARHGEF6, SERPING1, ACOT2, SLMAP, CBR1, GLO1, CSN3, SEZ6, HTT, VAPB, PDE1B, SRM, MANEAL, KCNJ12, KCNK2, SESN1, DNAJC3, ENO3, TPR, CORO2B

Caption: Top three networks of significantly associated molecules in TGF-β1+LPS+IFNγ-treated astrocytes. A–C, Schematic diagrams of the top three predesignated Associated Molecular Networks identified using Ingenuity Pathway Analysis software (IPA; Ingenuity) as being affected by TGF-β1+LPS+IFNγ treatment of astrocytes. As defined in , the top three networks are Antigen Presentation and Cell Death (A); Cell Morphology, Cellular Compromise, and DNA Replication, Recombination, and Repair (B); and Genetic Disorder and Neurological Disease (C). Molecules are indicated by standard abbreviations. Molecular categories are indicated by icons defined in the icon key. Relative changes in gene expression are depicted by gradated shades of color coding: red, up; green, down. Direct and indirect interactions between molecules are depicted by solid and dotted lines, respectively.
